Wnt signaling and Loxl2 promote aggressive osteosarcoma
Wnt signaling and Loxl2 promote aggressive osteosarcoma. Kazuhiko Matsuoka, et al. Cell Res. 2020 Oct;30(10):885-901. PMC7608146, F8

Wnt9a and Wnt7b are two novel c-Fos/AP-1 target genes operating in an autocrine, and possibly paracrine, fashion in mouse and human OS to induce the expression of the collagen cross-linking enzyme Loxl2, thereby modulating collagen packing and impacting on osteoblast differentiation and tumor aggressiveness. c-Fos protein expression and stability is maintained through EGFR and its downstream kinase RSK2 and the new regulatory pathway can be therapeutically targeted by inhibiting Wnt secretion (Wls) and/or Loxl2 activity (BAPN or blocking antibodies), to benefit OS patients.

Possible Homo sapiens genes, matched automatically to the figure's text: EGFR, WNT7B, WNT9A, WLS, ZEB1, ZEB2, ALOX12
